Ortholog: catenin delta-2
KEGG ortholog K23491
Symbol: CTNND2

## Pathways
- Wnt signaling pathway (map04310)
- Cadherin signaling (map04519)

## Diseases
- Chromosome 5p deletion syndrome (H00764)

## Genes in model organisms
- Homo sapiens (human): CTNND2
- Mus musculus (house mouse): Ctnnd2
- Drosophila melanogaster (fruit fly): p120ctn
- Caenorhabditis elegans (nematode): jac-1
- Rattus norvegicus (rat): Ctnnd2
- Danio rerio (zebrafish): ctnnd2a, ctnnd2b

## Cross-references
- GO: 0008013

## References
- Tanahashi H and Tabira T. Isolation of human delta-catenin and its binding specificity with presenilin 1. Neuroreport 10:563-8 (1999) PMID:10208590
